acetyl-CoA:oxalate CoA-transferase
KEGG reaction R10614

Equation
Acetyl-CoA + Oxalate <=> Acetate + Oxalyl-CoA

Compounds
Acetyl-CoA (C00024, C23H38N7O17P3S)
Acetate (C00033, C2H4O2)
Oxalate (C00209, C2H2O4)
Oxalyl-CoA (C00313, C23H36N7O19P3S)

Substrate-product pairs
Acetyl-CoA / Acetate (RC00012)
Oxalate / Oxalyl-CoA (RC00179)

Enzymes
CoA:oxalate CoA-transferase (EC 2.8.3.19)

Cross-references
RHEA: 37886
